citral (cpd39795) in ModelSEED biochemistry

formula C10H16O, charge 0; SMILES CC(C)=CCCC(C)=CC=O; InChIKey WTEVQBCEXWBHNA-UHFFFAOYSA-N

Synonyms: 3,7-dimethyl-2,6-octadienal; 3,7-dimethylocta-2,6-dienal; cis,trans-Citral

ChEBI 23316

Consumed in:
- H2O + O2 + citral => H2O2 + H+ + 3,7-dimethylocta-2,6-dienoate (rxn54585)
- H2O + NADP + citral => NADPH + 2 H+ + 3,7-dimethylocta-2,6-dienoate (rxn54920)